Organism: Homo sapiens

## Subunits
DnaJ homolog subfamily B member 2 (DNAJB2, UniProt P25686)
Heat shock cognate 71 kDa protein (HSPA8, UniProt P11142). Acts as a repressor of transcriptional activation. Inhibits the transcriptional coactivator activity of CITED1 on Smad-mediated transcription. Chaperone. Component of the PRP19-CDC5L complex that forms an integral part of the spliceosome and is required for activating pre-mRNA splicing. May have a scaffolding role in the spliceosome assembly as it contacts all other components of the core complex. Binds bacterial lipopolysaccharide (LPS) et mediates LPS-induced inflammatory response, including TNF secretion by monocytes. Participates in the ER-associated degradation (ERAD) quality control pathway in conjunction with J domain-containing co-chaperones and the E3 ligase CHIP.
Proteasome subunit alpha type-3 (PSMA3, UniProt P25788), EC 3.4.25.1. The proteasome is a multicatalytic proteinase complex which is characterized by its ability to cleave peptides with Arg, Phe, Tyr, Leu, and Glu adjacent to the leaving group at neutral or slightly basic pH. The proteasome has an ATP-dependent proteolytic activity. Binds to the C-terminus of CDKN1A and thereby mediates its degradation. Negatively regulates the membrane trafficking of the cell-surface thromboxane A2 receptor (TBXA2R) isoform 2.

Enzyme or complex: DNAJB2-HSPA8-PSMA3 complex